MMP12: innate immunity interactions
Curated in InnateDB. Organism: Homo sapiens.

Cleavage reaction involving Cxcl1 and MMP12 (protein cleavage; MMP12 as enzyme, Cxcl1 as enzyme target). protease assay, PMID 18660381
Cleavage reaction involving Cxcl2 and MMP12 (protein cleavage; MMP12 as enzyme, Cxcl2 as enzyme target). protease assay, PMID 18660381
Cleavage reaction involving Cxcl3 and MMP12 (protein cleavage; MMP12 as enzyme, Cxcl3 as enzyme target). protease assay, PMID 18660381
Cleavage reaction involving Cxcl5 and MMP12 (protein cleavage; MMP12 as enzyme, Cxcl5 as enzyme target). protease assay, PMID 18660381
Cleavage reaction involving MMP12 and CCL13 (protein cleavage; MMP12 as enzyme, CCL13 as enzyme target). protease assay, PMID 18660381
Cleavage reaction involving MMP12 and CCL2 (protein cleavage; MMP12 as enzyme, CCL2 as enzyme target). protease assay, PMID 18660381
Cleavage reaction involving MMP12 and CCL7 (protein cleavage; MMP12 as enzyme, CCL7 as enzyme target). protease assay, PMID 18660381
Cleavage reaction involving MMP12 and CCL8 (protein cleavage; MMP12 as enzyme, CCL8 as enzyme target). protease assay, PMID 18660381
Cleavage reaction involving MMP12 and CXCL1 (protein cleavage; MMP12 as enzyme, CXCL1 as enzyme target). protease assay, PMID 18660381
Cleavage reaction involving MMP12 and CXCL2 (protein cleavage; MMP12 as enzyme, CXCL2 as enzyme target). protease assay, PMID 18660381
Cleavage reaction involving MMP12 and CXCL3 (protein cleavage; MMP12 as enzyme, CXCL3 as enzyme target). protease assay, PMID 18660381
Cleavage reaction involving MMP12 and CXCL5 (protein cleavage; MMP12 as enzyme, CXCL5 as enzyme target). protease assay, PMID 18660381
Cleavage reaction involving MMP12 and CXCL6 (protein cleavage; MMP12 as enzyme, CXCL6 as enzyme target). protease assay, PMID 18660381
Cleavage reaction involving MMP12 and IL8 (protein cleavage; MMP12 as enzyme, IL8 as enzyme target). protease assay, PMID 18660381
Cleavage reaction involving MMP12 and PPBP (protein cleavage; MMP12 as enzyme, PPBP as enzyme target). protease assay, PMID 18660381